Drug: Vornorexant hydrate (JAN)
KEGG drug D12611

[Properties]
Formula: (C23H22FN7O2)4. H2O
Exact mass: 1806.7382
Mol weight: 1807.87

[Efficacy]
Hypnotic, Orexin receptor antagonist

[Targets]
HCRTR

[Pathways of the targets]
Neuroactive ligand-receptor interaction (hsa04080)

[Metabolism]
Enzyme: CYP3A4

[Interactions]
DDI search

[Class]
Neuropsychiatric agent
DG03225  Orexin receptor antagonist
Metabolizing enzyme substrate
DG01633  CYP3A/CYP3A4 substrate
DG02913  CYP3A4 substrate

[Classification]
Therapeutic category of drugs in Japan > 1  Agents affecting nervous system and sensory organs > 11  Agents affecting central nervous system > 119  Miscellaneous > 1190  Miscellaneous
Drug groups > Neuropsychiatric agent > DG03225  Orexin receptor antagonist
Drug groups > Metabolizing enzyme substrate > DG01633  CYP3A/CYP3A4 substrate > DG02913  CYP3A4 substrate
Target-based classification of drugs > G Protein-coupled receptors > Rhodopsin family > Orexin > HCRTR
New drug approvals in Japan [br08318.html] > Drugs with new active ingredients
New drug approvals in the USA, Europe and Japan [br08328.html] > Approval dates by FDA, EMA and PMDA
Drug metabolizing enzymes and transporters [br08309.html] > Drug metabolizing enzymes

[Comment]
Therapeutic category: 1190
Product: D12611<JP>

[Cross-references]
CAS: 1793073-93-4
PubChem: 497621024
